malate/aspartate shuttle pathway

Organism: Mus musculus
Source: MouseCyc (gene list; steps from MetaCyc)

Identifier: MALATE-ASPARTATE-SHUTTLE-PWY
Pathway class: Other
Expected taxonomic range: Metazoa; Fungi
References: PMID 14622413, 14671011

Summary (from the reference record of this pathway):
In this eukaryotic route of aspartate degradation, aspartate is converted to malate as part of the reversible malate-aspartate shuttle. This pathway spans the mitochondrial and cytoplasmic spaces, transferring reducing equivalents across the mitochondrial membrane. It is one of several shuttle mechanisms used to transfer electrons from cytosolic NADH produced by glycolysis into the mitochondrion, because NADH itself cannot cross the inner mitochondrial membrane. Inside the mitochondrion, NADH can be oxidized by the electron transport chain to produce ATP.

In the cytosolic reactions of this shuttle shown here, oxaloacetate produced by transamination of aspartate is reduced to malate by electrons from NADH. Malate is transported into the mitochondrial matrix via the malate-α-ketoglutarate carrier. There, malate is oxidized by NAD+ back to oxaloacetate, forming NADH. Mitochondrial oxaloacetate (which also does not readily cross the inner mitochondrial membrane) is transaminated to aspartate, which can be transported back to the cytosol via the glutamate-aspartate carrier. In the cytosol, oxaloacetate is regenerated by transamination of aspartate. Because this shuttle is reversible, electrons from NADH are brought into the mitochondrion when the NADH/NAD+ ratio is higher in the cytosol than in the mitochondrial matrix. The malate-aspartate shuttle yields approximately 3 molecules of ATP per molecule of cytosolic NADH [Voet04].

In mammals, this shuttle is found in liver, heart and kidney. The malate-aspartate shuttle may be present in fungi [PMID 14622413]. In plants, however, a malate/oxaloacetate shuttle has been described [PMID 14671011].

In another route of aspartate degradation in eukaryotes and prokaryotes, aspartate is converted to the corresponding keto acid, oxaloacetate (a TCA cycle I (prokaryotic) intermediate), by the transamination reaction shown here (see pathway L-aspartate degradation I). This reversible reaction also biosynthesizes aspartate (see pathway L-aspartate biosynthesis). In addition, aspartate is a precursor for many other compounds including lysine, threonine, methionine and NAD+ (see aspartate superpathway and pathway L-aspartate biosynthesis). In mammals and most land vertebrates, aspartate can also be degraded by entering the urea cycle at the point of citrulline, and is ultimately converted to fumarate (see pathway urea cycle). In prokaryotes, aspartate can be degraded to fumarate by aspartate ammonia-lyase (see pathway L-glutamate degradation II).

Reaction steps:
1. L-aspartate + 2-oxoglutarate <=> oxaloacetate + L-glutamate (EC 2.6.1.1; ASPAMINOTRANS-RXN)
2. oxaloacetate + NADH + H+ <=> (S)-malate + NAD+ (EC 1.1.1.37; MALATE-DEH-RXN)

Genes (4): Mdh1, Mdh1b, Got1, Got1l1
